# ETV6
Organism: Homo sapiens

Complexes listed under this subunit:
ETV6 x3 [PDB; PDB:1ji7, PDB:2qb1, PDB:1lky, PDB:7n2b, PDB:7ju2, PDB:8e1f]